Compound: Cefacetrile sodium
KEGG compound C12691
Also called: Cephacetrile sodium

## Properties
* Formula: C13H12N3O6S. Na
* Exact mass: 361.0345
* Mol weight: 361.31

## Comment
* Same as: D01262

## Cross-references
* CAS: 23239-41-0
* PubChem: 583081
* ChEBI: 31364
* J-GLOBAL: J15.821F
